Relations of Homo sapiens PLSCR2 in Comparative Toxicogenomics Database, through Pathway Commons

PLSCR2 is affected by S-(1,2-dichlorovinyl)-L-cysteine [PMID 35811015]; all-trans-retinoic acid [PMID 33167477]; aristolochic acid A [PMID 33212167]; benzo[a]pyrene [PMID 27901495]; lipopolysaccharide [PMID 35811015]; sodium arsenite [PMID 28589171].